L-alanine degradation I in Acinetobacter baylyi ADP1
Subsystem of OptFlux repository model iAbaylyiV4, a genome-scale metabolic model of Acinetobacter baylyi ADP1. It holds 2 reactions and 4 genes.
The model file names no subsystems; reactions are grouped by the subsystem or pathway that their identifiers have in BiGG, VMH, KEGG or MetaCyc, so a group may be only a fragment of its pathway.

- l-alanine <=> d-alanine in the cytosol. alanine racemase, encoded by alr or alr.
- fad + d-alanine + h2o <=> nh4+ + pyruvate + fadh2 in the cytosol. d-alanine dehydrogenase, encoded by ACIAD_RS09195 or ACIAD_RS04260 or ACIAD_RS00535.